EC 6.2.1.38: (2,2,3-trimethyl-5-oxocyclopent-3-enyl)acetyl-CoA synthase (BRENDA)
Reaction: [(1R)-2,2,3-trimethyl-5-oxocyclopent-3-enyl]acetate + ATP + CoA = AMP + diphosphate + [(1R)-2,2,3-trimethyl-5-oxocyclopent-3-enyl]acetyl-CoA
Class: Ligases > Forming carbon-sulfur bonds > Acid-thiol ligases
Synonyms: 2-oxo-3-4,5,5-trimethylcyclopentenylacetyl CoA synthetase, 2-oxo-3-4,5,5-trimethylcyclopentenylacetyl coenzyme A synthetase, 2-oxo-DELTA3-4,5,5-trimethylcyclopentenylacetyl-CoA synthetase
BRENDA pathways: camphor degradation
MetaCyc pathways: (R)-camphor degradation; (S)-camphor degradation

Ougham, H.; Taylor, D.; Trudgill, P. Camphor revisited: Involvement of a unique monooxygenase in metabolism of 2-oxo-DELTA3-4,5,5-trimethylcyclopentenylacetic acid by Pseudomonas putida (1983), J. Bacteriol., 153, 140-152.
Organisms: no activity in Pseudomonas putida strain PaW340, Pseudomonas putida, Pseudomonas putida C1 / ATCC 17453
Natural substrates and products: [(1R)-2,2,3-trimethyl-5-oxocyclopent-3-enyl]acetate + ATP + CoA -> AMP + diphosphate + [(1R)-2,2,3-trimethyl-5-oxocyclopent-3-enyl]acetyl-CoA [Pseudomonas putida, Pseudomonas putida C1 / ATCC 17453]
Cofactors: ATP [Pseudomonas putida]
Metals and ions: Mg2+ (required) [Pseudomonas putida]
Function: metabolism (the enzyme catalyzes a step in the (+)-camphor catabolism. Metabolism of the first ring cleavage intermediate, 2-oxo-DELTA3-4,5,5-trimethylcyclopentenylacetic acid, occurs through the sequential action of two inducible enzymes, the coenzyme A ester synthetase and an oxygenase, EC 1.14.13.160) [Pseudomonas putida]
Expression: up-regulated (the enzyme is induced by cell growth on (+)-camphor as carbon source) [Pseudomonas putida]
Source tissue: culture condition:(+)-camphor-grown cell (inducible enzyme, no or poor activity in succinate- and octanoate-grown cells) [Pseudomonas putida]
Variants: the ability to grow on (+)-camphor is transferred to a recipient strain, Pseudomonas putida PaW340, which is a streptomycin-resistant tryptophan auxotroph that is derived from Pseudomonas putida (arvilla) mt-2 [Pseudomonas putida]
pH optimum: 8 [Pseudomonas putida]
Names used: 2-oxo-3-4,5,5-trimethylcyclopentenylacetyl CoA synthetase [Pseudomonas putida]; 2-oxo-3-4,5,5-trimethylcyclopentenylacetyl coenzyme A synthetase [Pseudomonas putida]